# extracellular (part 3 of 3)
Organism: Homo sapiens
Source: ComPPI, location

Members (8895):
PTPRG, PTPRH, PTPRJ, PTPRK, PTPRM, PTPRN, PTPRN2, PTPRO, PTPRQ, PTPRR, PTPRS, PTPRT, PTPRU, PTPRZ1, PTRH2, PTTG1IP, PTX3, PVR, PVRIG, PWWP2A, PXDN, PXDNL, PXK, PXMP2, PXMP4, PXYLP1, PYGB, PYY, PZP, Q05BM8, Q05CV5, Q0GK43, Q0IJ44, Q0ZFD6, Q0ZFE3, Q13178, Q14419, Q14440, Q14950, Q14DE0, Q16089, Q1JUL4, Q2NLD0, Q2TA70, Q2TNI1, Q2XQU9, Q305V2, Q31604, Q31611, Q32ND0
Q3KNW7, Q3SB16, Q499Y1, Q49AJ5, Q49AT3, Q4LE53, Q4VAM6, Q4VXY6, Q504U8, Q504X8, Q53EP4, Q53ES0, Q53ET5, Q53F26, Q53G02, Q53G71, Q53GN8, Q53H33, Q53QL8, Q53X12, Q53X57, Q53XC5, Q53XY9, Q53XZ3, Q53Y01, Q53YK7, Q53YU7, Q53ZZ1, Q546D7, Q546E0, Q548C2, Q549M9, Q58A54, Q59E85, Q59E93, Q59EG9, Q59EN6, Q59ES3, Q59EV7, Q59EZ1, Q59F04, Q59FE5, Q59FG1, Q59FG9, Q59FP8, Q59FT4, Q59FU8, Q59G34, Q59G50, Q59GD7
Q59GF1, Q59GU3, Q59H04, Q59H37, Q59HB5, Q59HG2, Q59HH3, Q5BJH1, Q5BQA0, Q5CZ70, Q5CZH6, Q5D044, Q5DSZ5, Q5DSZ7, Q5DSZ8, Q5DT01, Q5DT02, Q5DT03, Q5FBX8, Q5GRF9, Q5HYG2, Q5HYM3, Q5I0G2, Q5IEC3, Q5IEC8, Q5IR90, Q5J875, Q5JNW7, Q5JVE8, Q5M8T4, Q5R352, Q5STB3, Q5STJ7, Q5T094, Q5T7S2, Q5T8A4, Q5T8A5, Q5T8Z1, Q5TEH5, Q5TEH8, Q5TG12, Q5TIH2, Q5U676, Q5VW52, Q5VY30, Q5VYB9, Q5VZR0, Q5W005, Q5W150, Q658V6
Q67BC3, Q68D34, Q68DN3, Q68VJ8, Q6FGW4, Q6FH10, Q6FH25, Q6FH53, Q6FHL3, Q6FHL8, Q6FI18, Q6GMT0, Q6I9R8, Q6I9S8, Q6IAM7, Q6IB54, Q6IBC4, Q6IPK3, Q6IZA2, Q6MZF4, Q6MZK8, Q6MZM7, Q6MZQ3, Q6N089, Q6NSB3, Q6NUL9, Q6NVW5, Q6NVY8, Q6NWY8, Q6NX70, Q6NZ59, Q6NZX3, Q6P2G0, Q6P2H9, Q6P672, Q6P9E2, Q6PF11, Q6PI51, Q6PIL8, Q6PIQ7, Q6PJ25, Q6PJ65, Q6PK61, Q6T775, Q6UBM2, Q6UXM4, Q6UY50, Q6X907, Q6XYD1, Q6ZN14
Q6ZN25, Q6ZRT9, Q6ZU25, Q6ZUN2, Q6ZVS2, Q75L79, Q75L80, Q75MH2, Q7GIM7, Q7GXY9, Q7GXZ4, Q7L9G8, Q7LAP4, Q7RTW5, Q7Z3T9, Q7Z4F3, Q7Z532, Q7Z538, Q7Z5F4, Q7Z675, Q86T07, Q86T70, Q86TU3, Q86UP4, Q86V38, Q86WB6, Q8IUV6, Q8IV28, Q8IWG5, Q8IZZ5, Q8N169, Q8N1G6, Q8N1Y9, Q8N2D6, Q8N2E5, Q8N2G3, Q8N355, Q8N4D4, Q8N4G4, Q8N4S1, Q8N4W3, Q8N6L6, Q8NBH6, Q8NBI4, Q8NBS1, Q8NC19, Q8NI16, Q8TAY0, Q8TBI1, Q8TCF0
Q8TDY1, Q8WU02, Q8WUV1, Q8WW88, Q8WYU6, Q969Y6, Q96DN7, Q96DP1, Q96E88, Q96FX9, Q96HH0, Q96HX3, Q96J80, Q96KT3, Q96N83, Q96PT1, Q96QL5, Q96RS2, Q99740, Q9BR81, Q9BS19, Q9BUG9, Q9BYF7, Q9BZ90, Q9C007, Q9H6U9, Q9MY50, Q9NPV6, Q9NS89, Q9NSM3, Q9NT50, Q9NUX8, Q9NW72, Q9NWL9, Q9UF83, Q9UFG7, Q9UII7, Q9UL80, Q9UL92, Q9Y464, Q9Y509, QPCTL, QRFPR, QSOX1, QSOX2, QTRT1, QTRT2, R3HDML, R4SBI6, RAB10
RAB11A, RAB11B, RAB11FIP1, RAB11FIP2, RAB11FIP3, RAB11FIP4, RAB11FIP5, RAB12, RAB13, RAB14, RAB15, RAB17, RAB18, RAB19, RAB1A, RAB1B, RAB1C, RAB20, RAB21, RAB22A, RAB23, RAB24, RAB25, RAB26, RAB27A, RAB27B, RAB28, RAB29, RAB2A, RAB2B, RAB30, RAB31, RAB32, RAB33A, RAB33B, RAB34, RAB35, RAB36, RAB38, RAB39A, RAB39B, RAB3A, RAB3B, RAB3C, RAB3D, RAB40A, RAB40AL, RAB40B, RAB40C, RAB43
RAB4A, RAB4B, RAB5A, RAB5B, RAB5C, RAB6A, RAB6B, RAB7A, RAB7B, RAB8A, RAB8B, RAB9A, RAB9B, RABAC1, RABEPK, RABIF, RAC1, RAC3, RACGAP1, RACK1, RAD1, RAD21, RAD50, RAET1E, RAET1G, RAET1L, RAF1, RALA, RALB, RALBP1, RALGPS1, RALGPS2, RAMP1, RAMP2, RAMP3, RAN, RANBP2, RANBP9, RANGAP1, RAP1A, RAP1B, RAP1GAP, RAP2A, RAP2B, RAP2C, RAPGEF2, RAPGEF3, RAPGEF4, RAPGEF6, RAPGEFL1
RAPH1, RAPSN, RARS1, RASA3, RASA4, RASA4B, RASAL3, RASD1, RASD2, RASGRF2, RASGRP1, RASGRP2, RASGRP4, RASL10A, RASL10B, RASL11A, RASL11B, RASL12, RBM15, RBM19, RBM20, RBM23, RBMX, RBMXL3, RBP3, RBP4, RBSN, RC3H1, RC3H2, RCE1, RDH10, RDH11, RDH14, RDH5, RDX, RECK, RECQL, RECQL4, REEP1, REEP2, REEP3, REEP4, REEP5, REEP6, REG1A, REG1B, REG3A, REG4, RELL1, RELL2
RELN, RELT, REM1, REM2, REN, REP15, REPS1, RER1, RERG, RET, RETN, RETREG1, RETREG2, RETREG3, RETSAT, RFESD, RFFL, RFT1, RFTN1, RFTN2, RFX7, RFXANK, RGMA, RGMB, RGN, RGP1, RGR, RGS1, RGS14, RGS16, RGS17, RGS19, RGS2, RGS20, RGS3, RGS4, RGS5, RGS6, RGS7, RGS7BP, RGS8, RGS9, RGS9BP, RGSL1, RHAG, RHBDD1, RHBDD2, RHBDD3, RHBDF1, RHBDF2
RHBDL1, RHBDL2, RHBDL3, RHBG, RHCG, RHEB, RHEBL1, RHEX, RHO, RHOA, RHOB, RHOC, RHOD, RHOF, RHOG, RHOH, RHOJ, RHOQ, RHOT1, RHOT2, RHOU, RHOV, RIC1, RIC3, RIC8A, RIGI, RILP, RILPL2, RIMBP2, RIMS1, RIMS2, RIN1, RINT1, RIPK1, RIPK3, RIPK4, RIPOR1, RIPOR2, RIPOR3, RIT1, RIT2, RITA1, RLN1, RLN2, RLN3, RMDN2, RMDN3, RNASE1, RNASE10, RNASE11
RNASE13, RNASE2, RNASE3, RNASE4, RNASE6, RNASE7, RNASE9, RNASEK, RNASET2, RND1, RND2, RND3, RNF103, RNF121, RNF122, RNF125, RNF128, RNF13, RNF130, RNF139, RNF141, RNF144A, RNF144B, RNF149, RNF150, RNF152, RNF166, RNF167, RNF170, RNF175, RNF180, RNF182, RNF183, RNF185, RNF186, RNF19A, RNF19B, RNF212, RNF213, RNF215, RNF217, RNF222, RNF24, RNF26, RNF32-DT, RNF34, RNF40, RNF43, RNF5, RNFT1
RNFT2, RNH1, RNLS, RNPEPL1, ROBO1, ROBO2, ROBO3, ROBO4, ROCK1, ROCK2, ROM1, ROMO1, ROR1, ROR2, ROS1, RP2, RPE65, RPH3A, RPH3AL, RPL10, RPL10A, RPL10L, RPL11, RPL12, RPL13, RPL13A, RPL14, RPL15, RPL18, RPL18A, RPL19, RPL21, RPL22, RPL23, RPL24, RPL26, RPL27, RPL27A, RPL28, RPL29, RPL30, RPL31, RPL32, RPL35, RPL35A, RPL36, RPL39, RPL3L, RPL4, RPL5
RPL6, RPL7, RPL7A, RPL8, RPL9P8, RPLP0, RPLP2, RPN1, RPN2, RPP38-DT, RPRD2, RPRM, RPS10, RPS11, RPS12, RPS13, RPS14, RPS15, RPS15A, RPS16, RPS17, RPS18, RPS19, RPS2, RPS20, RPS23, RPS24, RPS25, RPS26, RPS27A, RPS27L, RPS3, RPS3A, RPS4X, RPS4Y1, RPS5, RPS6, RPS6KB1, RPS6KC1, RPS7, RPS8, RPS9, RPSA, RPTN, RRAD, RRAS, RRAS2, RRBP1, RRH, RRP12
RS1, RSAD2, RSC1A1, RSL1D1, RSPO1, RSPO2, RSPO3, RSPO4, RTBDN, RTL1, RTL8C, RTL9, RTN1, RTN2, RTN3, RTN4, RTN4IP1, RTN4R, RTN4RL1, RTN4RL2, RTP2, RTP4, RTP5, RUBCN, RUFY1, RUFY3, RUSC1, RUSF1, RUVBL1, RUVBL2, RXFP1, RXFP2, RXFP3, RXFP4, RXYLT1, RYK, RYR1, RYR2, RYR3, S100A12, S100A13, S100A16, S100A6, S100A7, S100A7L2, S100A8, S100A9, S100P, S1PR1, S1PR2
S1PR3, S1PR4, S1PR5, S5TLS4, SAA1, SAA2, SAA4, SAAL1, SACM1L, SAMD8, SAMM50, SAP130, SAPCD2, SAR1B, SARAF, SAYSD1, SBF2, SBNO1, SBSN, SBSPON, SC5D, SCAI, SCAMP1, SCAMP2, SCAMP3, SCAMP4, SCAMP5, SCAP, SCARA3, SCARA5, SCARB1, SCARB2, SCARF1, SCARF2, SCCPDH, SCD, SCD5, SCEL, SCFD1, SCG2, SCG3, SCG5, SCGB1A1, SCGB1D1, SCGB1D2, SCGB1D4, SCGB2A1, SCGB2A2, SCGB3A1, SCGB3A2
SCGN, SCIMP, SCN10A, SCN1A, SCN1B, SCN2A, SCN2B, SCN3A, SCN3B, SCN4A, SCN4B, SCN5A, SCN8A, SCNN1A, SCNN1B, SCNN1D, SCNN1G, SCOC, SCP2, SCPEP1, SCRG1, SCRIB, SCT, SCTR, SCUBE1, SCUBE2, SCUBE3, SCYL1, SCYL2, SDC1, SDC2, SDC3, SDC4, SDCBP, SDCBP2, SDF4, SDHA, SDHB, SDHC, SDHD, SDK1, SDK2, SDR16C5, SDR42E1, SEC11A, SEC11B, SEC11C, SEC13, SEC16A, SEC16B
SEC22A, SEC22B, SEC22C, SEC23A, SEC23B, SEC23IP, SEC24A, SEC24B, SEC24C, SEC24D, SEC31A, SEC31B, SEC61A1, SEC61A2, SEC61B, SEC61G, SEC62, SEC63, SECTM1, SEH1L, SEL1L, SEL1L2, SEL1L3, SELE, SELENBP1, SELENOI, SELENOK, SELENON, SELENOP, SELENOS, SELENOT, SELL, SELP, SELPLG, SEM1, SEMA3A, SEMA3B, SEMA3C, SEMA3E, SEMA3F, SEMA3G, SEMA4A, SEMA4B, SEMA4C, SEMA4D, SEMA4F, SEMA4G, SEMA5B, SEMA6A, SEMA6D
SEMA7A, SEMG1, SEMG2, SENP2, SEPHS1, SEPTIN2, SERAC1, SERBP1, SERINC1, SERINC2, SERINC3, SERINC5, SERP1, SERP2, SERPINA1, SERPINA10, SERPINA12, SERPINA3, SERPINA4, SERPINA5, SERPINA6, SERPINA7, SERPINB1, SERPINB10, SERPINB11, SERPINB12, SERPINB13, SERPINB2, SERPINB3, SERPINB4, SERPINB5, SERPINB6, SERPINB7, SERPINB8, SERPINB9, SERPINC1, SERPIND1, SERPINE1, SERPINE2, SERPINF1, SERPINF2, SERPING1, SERPINH1, SERPINI1, SERPINI2, SERTM1, SETX, SEZ6, SEZ6L2, SFPQ
SFRP1, SFRP2, SFRP4, SFRP5, SFT2D1, SFT2D2, SFT2D3, SFTA2, SFTPA1, SFTPA2, SFTPB, SFTPC, SFTPD, SFXN1, SFXN2, SFXN3, SFXN4, SFXN5, SGCA, SGCB, SGCD, SGCE, SGCG, SGCZ, SGIP1, SGK1, SGMS1, SGMS2, SGPL1, SGPP1, SGSM1, SGTA, SH2B1, SH2B2, SH2D3A, SH2D3C, SH2D5, SH3BP4, SH3GL1, SH3GL2, SH3GL3, SH3GLB1, SH3KBP1, SHANK1, SHANK2, SHANK3, SHB, SHBG, SHC4, SHCBP1
SHH, SHISA2, SHISA3, SHISA4, SHISA5, SHISA6, SHISA9, SHISAL1, SHISAL2A, SHMT2, SHROOM2, SI, SIDT2, SIGIRR, SIGLEC1, SIGLEC10, SIGLEC11, SIGLEC12, SIGLEC14, SIGLEC5, SIGLEC6, SIGLEC7, SIGLEC8, SIGLEC9, SIGLECL1, SIGMAR1, SIMC1, SINHCAF, SIPA1, SIPA1L1, SIPA1L3, SIRPA, SIRPB1, SIRPG, SIRT2, SIT1, SKAP1, SLA2, SLAMF1, SLAMF6, SLAMF7, SLAMF8, SLC10A1, SLC10A2, SLC10A3, SLC10A4, SLC10A6, SLC10A7, SLC11A2, SLC12A1
SLC12A2, SLC12A3, SLC12A4, SLC12A5, SLC12A6, SLC12A7, SLC12A8, SLC12A9, SLC13A2, SLC13A3, SLC13A4, SLC13A5, SLC14A1, SLC14A2, SLC15A1, SLC15A2, SLC15A3, SLC15A4, SLC15A5, SLC16A1, SLC16A10, SLC16A11, SLC16A12, SLC16A13, SLC16A14, SLC16A2, SLC16A3, SLC16A4, SLC16A5, SLC16A6, SLC16A7, SLC16A8, SLC16A9, SLC17A1, SLC17A2, SLC17A5, SLC17A7, SLC17A9, SLC18A1, SLC18A2, SLC18A3, SLC18B1, SLC19A1, SLC19A2, SLC19A3, SLC1A1, SLC1A2, SLC1A3, SLC1A4, SLC1A5
SLC1A6, SLC1A7, SLC20A1, SLC20A2, SLC22A1, SLC22A11, SLC22A12, SLC22A13, SLC22A14, SLC22A16, SLC22A17, SLC22A2, SLC22A20P, SLC22A23, SLC22A24, SLC22A3, SLC22A4, SLC22A5, SLC22A6, SLC22A7, SLC22A8, SLC22A9, SLC23A1, SLC23A2, SLC23A3, SLC24A1, SLC24A5, SLC25A1, SLC25A10, SLC25A11, SLC25A12, SLC25A13, SLC25A14, SLC25A15, SLC25A16, SLC25A17, SLC25A18, SLC25A19, SLC25A2, SLC25A20, SLC25A21, SLC25A22, SLC25A23, SLC25A24, SLC25A25, SLC25A26, SLC25A27, SLC25A28, SLC25A29, SLC25A3
SLC25A30, SLC25A31, SLC25A32, SLC25A33, SLC25A34, SLC25A35, SLC25A36, SLC25A37, SLC25A38, SLC25A39, SLC25A4, SLC25A40, SLC25A41, SLC25A42, SLC25A43, SLC25A44, SLC25A46, SLC25A47, SLC25A48, SLC25A5, SLC25A51, SLC25A52, SLC25A53, SLC25A6, SLC26A1, SLC26A11, SLC26A2, SLC26A3, SLC26A6, SLC26A8, SLC26A9, SLC27A1, SLC27A2, SLC27A3, SLC27A4, SLC27A5, SLC27A6, SLC29A1, SLC29A2, SLC29A3, SLC2A1, SLC2A11, SLC2A12, SLC2A13, SLC2A14, SLC2A2, SLC2A3, SLC2A4, SLC2A5, SLC2A6
SLC2A8, SLC2A9, SLC30A1, SLC30A10, SLC30A2, SLC30A3, SLC30A4, SLC30A5, SLC30A6, SLC30A7, SLC30A8, SLC30A9, SLC31A1, SLC31A2, SLC32A1, SLC33A1, SLC34A1, SLC34A2, SLC34A3, SLC35A1, SLC35A2, SLC35A3, SLC35A4, SLC35A5, SLC35B1, SLC35B2, SLC35B3, SLC35B4, SLC35C1, SLC35C2, SLC35D1, SLC35D3, SLC35E1, SLC35E2A, SLC35E3, SLC35E4, SLC35F1, SLC35F2, SLC35F5, SLC35F6, SLC35G1, SLC35G2, SLC35G5, SLC36A1, SLC36A3, SLC37A1, SLC37A3, SLC37A4, SLC38A1, SLC38A10
SLC38A2, SLC38A3, SLC38A4, SLC38A5, SLC38A6, SLC38A7, SLC38A9, SLC39A1, SLC39A10, SLC39A11, SLC39A12, SLC39A13, SLC39A14, SLC39A2, SLC39A3, SLC39A4, SLC39A5, SLC39A6, SLC39A7, SLC39A8, SLC39A9, SLC3A1, SLC3A2, SLC40A1, SLC41A1, SLC41A2, SLC41A3, SLC43A1, SLC43A2, SLC43A3, SLC44A1, SLC44A2, SLC44A3, SLC44A5, SLC45A1, SLC45A2, SLC45A4, SLC46A1, SLC46A3, SLC47A1, SLC48A1, SLC49A3, SLC49A4, SLC4A1, SLC4A10, SLC4A2, SLC4A3, SLC4A4, SLC4A5, SLC4A7
SLC4A8, SLC50A1, SLC51A, SLC51B, SLC52A1, SLC52A2, SLC5A1, SLC5A11, SLC5A12, SLC5A2, SLC5A3, SLC5A4, SLC5A5, SLC5A6, SLC5A7, SLC5A8, SLC66A1, SLC66A2, SLC67A1, SLC6A1, SLC6A11, SLC6A12, SLC6A13, SLC6A15, SLC6A17, SLC6A2, SLC6A20, SLC6A3, SLC6A4, SLC6A5, SLC6A6, SLC6A8, SLC6A9, SLC7A1, SLC7A10, SLC7A11, SLC7A13, SLC7A14, SLC7A2, SLC7A3, SLC7A5, SLC7A5P1, SLC7A6, SLC7A7, SLC7A8, SLC7A9, SLC8A1, SLC8A2, SLC8A3, SLC8B1
SLC9A1, SLC9A2, SLC9A3, SLC9A4, SLC9A5, SLC9A6, SLC9A7, SLC9A8, SLC9A9, SLC9B2, SLC9C1, SLCO1A2, SLCO1B1, SLCO1C1, SLCO2A1, SLCO2B1, SLCO3A1, SLCO4A1, SLCO4C1, SLCO6A1, SLFN12L, SLIT1, SLIT2, SLIT3, SLITRK1, SLITRK2, SLITRK3, SLITRK4, SLITRK5, SLMAP, SLN, SLPI, SLU7, SLURP1, SLURP2, SMAGP, SMAP1, SMARCA4, SMC3, SMCO1, SMCO3, SMCO4, SMCP, SMDT1, SMIM1, SMIM11, SMIM12, SMIM13, SMIM14, SMIM17
SMIM19, SMIM2, SMIM20, SMIM3, SMIM5, SMIM7, SMIM8, SMLR1, SMO, SMOC1, SMOC2, SMPD1, SMPD2, SMPD3, SMPD4, SMPDL3A, SMPDL3B, SMR3A, SMR3B, SMURF1, SMURF2, SNAP23, SNAP25, SNAP29, SNAP47, SNAP91, SNAPIN, SNCA, SND1, SNED1, SNF8, SNHG28, SNN, SNORC, SNPH, SNRNP200, SNRNP25, SNTA1, SNTB1, SNTB2, SNTG2, SNX1, SNX10, SNX11, SNX12, SNX13, SNX14, SNX15, SNX16, SNX17
SNX18, SNX19, SNX2, SNX20, SNX21, SNX22, SNX24, SNX25, SNX27, SNX33, SNX4, SNX5, SNX6, SNX7, SNX8, SNX9, SOAT1, SOAT2, SOCS7, SOD1, SOD3, SORBS1, SORBS2, SORCS1, SORCS2, SORCS3, SORD, SORL1, SORT1, SOST, SOSTDC1, SOX10, SPA17, SPACA1, SPACA3, SPACA4, SPACA6, SPACA7, SPAG11B, SPAG4, SPAG8, SPARC, SPARCL1, SPAST, SPATA13, SPATA18, SPATA19, SPATA31A3, SPATA31A7, SPATA31J1
SPATA46, SPATC1, SPCS1, SPCS2, SPCS3, SPECC1, SPEM1, SPG21, SPG7, SPHK1, SPHK2, SPINDOC, SPINK1, SPINK2, SPINK4, SPINK5, SPINK6, SPINK7, SPINK9, SPINT1, SPINT2, SPIRE1, SPIRE2, SPMIP8, SPN, SPNS1, SPNS3, SPOCK1, SPOCK2, SPOCK3, SPON1, SPON2, SPP1, SPP2, SPPL2A, SPPL2B, SPPL2C, SPPL3, SPRED1, SPRED2, SPRED3, SPRN, SPRR2A, SPRR2D, SPRR2G, SPRY1, SPRY2, SPRY3, SPRY4, SPTAN1
SPTBN1, SPTBN4, SPTBN5, SPTLC1, SPTLC2, SPTLC3, SPTSSA, SPTSSB, SPTY2D1, SPX, SQLE, SRA1, SRC, SRCIN1, SRD5A1, SRD5A2, SRD5A3, SREBF1, SREBF2, SRGAP2, SRGN, SRI, SRPRA, SRPRB, SRPX, SRPX2, SSC4D, SSC5D, SSMEM1, SSPN, SSPOP, SSR1, SSR2, SSR3, SSR4, SST, SSTR1, SSTR2, SSTR3, SSTR4, SSTR5, ST14, ST3GAL1, ST3GAL2, ST3GAL3, ST3GAL4, ST3GAL5, ST3GAL6, ST6GAL1, ST6GAL2
ST6GALNAC1, ST6GALNAC2, ST6GALNAC3, ST6GALNAC4, ST6GALNAC5, ST6GALNAC6, ST7, ST7L, ST8SIA1, ST8SIA2, ST8SIA3, ST8SIA4, ST8SIA5, STAB1, STAB2, STAG2, STAM, STAM2, STAMBP, STAMBPL1, STARD10, STARD13, STARD3, STARD3NL, STATH, STAU1, STAU2, STBD1, STC1, STC2, STEAP1, STEAP1B, STEAP2, STEAP3, STEAP4, STIM1, STIM2, STIMATE, STING1, STK10, STK11, STK16, STK17B, STK24, STK26, STK32A, STK38L, STMN1, STMN2, STMP1
STOM, STOML1, STOML2, STOML3, STON1, STON2, STRA6, STRN, STRN3, STRN4, STS, STT3A, STT3B, STX10, STX11, STX12, STX16, STX17, STX18, STX19, STX1A, STX1B, STX2, STX3, STX4, STX5, STX6, STX7, STX8, STXBP1, STXBP3, STXBP5, STXBP5L, STXBP6, STYK1, SUCNR1, SUCO, SUMO1, SUN1, SUN2, SUN5, SUPT20H, SURF1, SURF4, SUSD1, SUSD2, SUSD3, SUSD4, SUSD5, SUSD6
SV2A, SV2B, SV2C, SVEP1, SVIL, SVIP, SVOP, SVOPL, SWAP70, SYBU, SYK, SYMPK, SYN3, SYNCRIP, SYNDIG1, SYNE1, SYNE2, SYNE4, SYNGR1, SYNGR2, SYNGR3, SYNGR4, SYNJ2, SYNJ2BP, SYNPO, SYNPR, SYNRG, SYP, SYPL1, SYPL2, SYS1, SYT1, SYT10, SYT11, SYT12, SYT13, SYT14, SYT15, SYT17, SYT2, SYT3, SYT4, SYT5, SYT6, SYT7, SYT8, SYT9, SYTL1, SYTL2, SYTL3
SYTL4, SYTL5, SYVN1, SZT2, TAAR8, TAAR9, TAB2, TAC1, TAC3, TAC4, TACC1, TACR1, TACR2, TACR3, TACSTD2, TAFA3, TAFA5, TAFAZZIN, TAMALIN, TAMM41, TANC1, TANGO6, TAOK2, TAOK3, TAP1, TAP2, TAPBP, TAPBPL, TAPT1, TAS1R1, TAS1R2, TAS1R3, TAS2R10, TAS2R19, TAS2R41, TAS2R5, TAS2R60, TAS2R7, TAS2R8, TAX1BP3, TBC1D10C, TBC1D13, TBC1D20, TBC1D3, TBC1D30, TBC1D3B, TBC1D3C, TBC1D3F, TBC1D3G, TBC1D3H
TBC1D5, TBC1D8, TBC1D9B, TBCD, TBKBP1, TBXA2R, TBXAS1, TCAF1, TCAF2, TCHP, TCIRG1, TCN1, TCN2, TCP11, TCTA, TCTN1, TCTN2, TCTN3, TEC, TECPR1, TECR, TECTA, TEK, TELO2, TENM1, TENM2, TENM3, TENM4, TEPSIN, TERB2, TESC, TESMIN, TESPA1, TET1, TEX101, TEX14, TEX2, TEX261, TEX264, TEX28, TEX29, TF, TFCP2L1, TFF1, TFF2, TFF3, TFIP11, TFPI, TFPI2, TFR2
TFRC, TG, TGFA, TGFB1, TGFB2, TGFB3, TGFBI, TGFBR1, TGFBR2, TGFBR3, TGFBRAP1, TGM1, TGM2, TGM3, TGM4, TGM5, TGM7, TGOLN2, THAP11, THBD, THBS1, THBS2, THBS3, THBS4, THEM4, THOC1, THPO, THSD4, THSD7A, THSD7B, THY1, TIAM1, TIAM2, TICAM1, TICAM2, TIE1, TIGIT, TIMM10, TIMM10B, TIMM13, TIMM17A, TIMM17B, TIMM21, TIMM22, TIMM23, TIMM23B, TIMM29, TIMM44, TIMM50, TIMM8A
TIMM8B, TIMM9, TIMMDC1, TIMP1, TIMP2, TIMP3, TIMP4, TINAG, TINAGL1, TIRAP, TJP1, TJP2, TJP3, TLCD1, TLCD2, TLCD3A, TLCD4, TLL1, TLL2, TLN1, TLN2, TLR1, TLR10, TLR2, TLR3, TLR4, TLR5, TLR6, TLR7, TLR8, TLR9, TM2D1, TM2D2, TM2D3, TM4SF1, TM4SF18, TM4SF19, TM4SF20, TM4SF4, TM4SF5, TM6SF1, TM6SF2, TM7SF2, TM7SF3, TM9SF1, TM9SF2, TM9SF3, TM9SF4, TMBIM1, TMBIM4
TMBIM6, TMC1, TMC5, TMC6, TMC7, TMC8, TMCC1, TMCC2, TMCC3, TMCO1, TMCO2, TMCO3, TMCO4, TMCO5A, TMCO6, TMED1, TMED10, TMED2, TMED3, TMED4, TMED5, TMED6, TMED7, TMED9, TMEFF1, TMEFF2, TMEM100, TMEM101, TMEM102, TMEM104, TMEM106A, TMEM106B, TMEM106C, TMEM107, TMEM108, TMEM109, TMEM11, TMEM114, TMEM115, TMEM120A, TMEM120B, TMEM121, TMEM123, TMEM126A, TMEM126B, TMEM127, TMEM128, TMEM129, TMEM130, TMEM131
TMEM131L, TMEM132A, TMEM132C, TMEM132D, TMEM134, TMEM135, TMEM138, TMEM139, TMEM140, TMEM141, TMEM143, TMEM144, TMEM147, TMEM14A, TMEM14B, TMEM14C, TMEM150A, TMEM154, TMEM160, TMEM161A, TMEM161B, TMEM164, TMEM165, TMEM167A, TMEM167B, TMEM168, TMEM169, TMEM17, TMEM171, TMEM174, TMEM175, TMEM176A, TMEM176B, TMEM177, TMEM179B, TMEM181, TMEM182, TMEM183A, TMEM183BP, TMEM184A, TMEM184B, TMEM184C, TMEM185A, TMEM185B, TMEM186, TMEM187, TMEM19, TMEM190, TMEM192, TMEM200A
TMEM201, TMEM203, TMEM205, TMEM207, TMEM208, TMEM209, TMEM212, TMEM213, TMEM214, TMEM216, TMEM218, TMEM219, TMEM220, TMEM222, TMEM223, TMEM225, TMEM225B, TMEM229B, TMEM230, TMEM231, TMEM234, TMEM236, TMEM237, TMEM239, TMEM241, TMEM242, TMEM243, TMEM245, TMEM248, TMEM25, TMEM252, TMEM253, TMEM254, TMEM255A, TMEM255B, TMEM256, TMEM258, TMEM259, TMEM260, TMEM262, TMEM263, TMEM266, TMEM267, TMEM268, TMEM270, TMEM30A, TMEM30B, TMEM31, TMEM33, TMEM35A
TMEM35B, TMEM37, TMEM38A, TMEM38B, TMEM39A, TMEM39B, TMEM40, TMEM41A, TMEM41B, TMEM42, TMEM43, TMEM44, TMEM45A, TMEM45B, TMEM47, TMEM50A, TMEM50B, TMEM51, TMEM52B, TMEM53, TMEM54, TMEM59, TMEM59L, TMEM60, TMEM62, TMEM63A, TMEM63B, TMEM63C, TMEM64, TMEM65, TMEM67, TMEM68, TMEM69, TMEM70, TMEM72, TMEM74, TMEM74B, TMEM79, TMEM80, TMEM86A, TMEM86B, TMEM87A, TMEM87B, TMEM88, TMEM89, TMEM8B, TMEM9, TMEM91, TMEM92, TMEM94
TMEM95, TMEM97, TMEM98, TMEM9B, TMF1, TMIGD1, TMIGD2, TMOD1, TMPO, TMPPE, TMPRSS11A, TMPRSS11B, TMPRSS11D, TMPRSS12, TMPRSS13, TMPRSS15, TMPRSS2, TMPRSS3, TMPRSS4, TMPRSS5, TMPRSS6, TMT1A, TMTC1, TMTC2, TMTC3, TMTC4, TMUB1, TMUB2, TMX1, TMX2, TMX3, TMX4, TNC, TNF, TNFAIP6, TNFAIP8L3, TNFRSF10A, TNFRSF10B, TNFRSF10C, TNFRSF10D, TNFRSF11A, TNFRSF11B, TNFRSF12A, TNFRSF13B, TNFRSF13C, TNFRSF14, TNFRSF17, TNFRSF18, TNFRSF19, TNFRSF1A
TNFRSF1B, TNFRSF21, TNFRSF25, TNFRSF4, TNFRSF6B, TNFRSF8, TNFRSF9, TNFSF10, TNFSF11, TNFSF12, TNFSF13, TNFSF13B, TNFSF14, TNFSF15, TNFSF18, TNFSF4, TNFSF8, TNFSF9, TNK1, TNK2, TNKS, TNKS2, TNMD, TNN, TNR, TNRC18, TNRC6A, TNRC6B, TNS2, TNXA, TNXB, TOM1, TOM1L1, TOMM20, TOMM20L, TOMM22, TOMM34, TOMM40, TOMM40L, TOMM5, TOMM6, TOMM7, TOMM70, TOMT, TOR1A, TOR1AIP1, TOR1AIP2, TOR1B, TOR4A, TP53I11
TP53I13, TP53RK, TPBG, TPCN1, TPCN2, TPM4, TPO, TPR, TPRA1, TPRG1L, TPSAB1, TPSB2, TPSG1, TPST1, TPST2, TPT1, TPTE, TPTE2, TPX2, TRAC, TRAF3IP3, TRAF4, TRAF6, TRAM1, TRAM1L1, TRAM2, TRAP1, TRAPPC12, TRARG1, TRAT1, TRBC1, TRBV7-9, TRDN, TREH, TREM1, TREM2, TREML1, TREML2, TREX1, TRH, TRHDE, TRHR, TRIL, TRIM13, TRIM14, TRIM23, TRIM27, TRIM45, TRIM48, TRIM59
TRIM72, TRIM8, TRIP10, TRIP11, TRPA1, TRPC1, TRPC3, TRPC4, TRPC5, TRPC6, TRPC7, TRPM1, TRPM2, TRPM3, TRPM4, TRPM5, TRPM6, TRPM7, TRPM8, TRPV1, TRPV2, TRPV3, TRPV4, TRPV5, TRPV6, TSC1, TSC2, TSG101, TSGA10, TSHB, TSHR, TSKU, TSLP, TSNARE1, TSPAN1, TSPAN10, TSPAN11, TSPAN12, TSPAN13, TSPAN14, TSPAN15, TSPAN17, TSPAN18, TSPAN2, TSPAN3, TSPAN31, TSPAN33, TSPAN4, TSPAN5, TSPAN6
TSPAN7, TSPAN9, TSPO, TSPO2, TSTD2, TTC17, TTC19, TTC7A, TTC7B, TTC8, TTK, TTMP, TTN, TTPAL, TTR, TTYH2, TTYH3, TUB, TUBB, TUBB4B, TUBGCP2, TUBGCP3, TUBGCP4, TUBGCP6, TUFM, TUFT1, TULP1, TULP3, TUSC3, TVP23A, TVP23B, TVP23C, TWSG1, TXK, TXLNA, TXLNG, TXNDC11, TXNDC15, TYMS, TYR, TYRO3, TYROBP, TYRP1, TYSND1, U5YV54, U5YWV7, U5Z487, U5Z754, U5Z977, U5ZC31
UBA52, UBAC2, UBAP2, UBAP2L, UBB, UBC, UBE2B, UBE2D3, UBE2J1, UBE2J2, UBIAD1, UBL3, UBL4A, UBQLN1, UBQLN2, UBR3, UBR4, UBR5, UBXN4, UBXN6, UBXN8, UCHL1, UCMA, UCN, UCN2, UCN3, UCP1, UCP2, UCP3, UFL1, UGCG, UGT1A1, UGT1A10, UGT1A4, UGT1A6, UGT1A7, UGT1A9, UGT2A1, UGT2A2, UGT2A3, UGT2B10, UGT2B11, UGT2B15, UGT2B4, UGT2B7, UGT3A1, UGT3A2, UGT8, ULBP1, ULBP2
ULBP3, ULK2, UMOD, UNC119, UNC13A, UNC13B, UNC13D, UNC50, UNC5A, UNC5B, UNC5C, UNC5CL, UNC79, UNC80, UNC93B1, UPK1A, UPK1B, UPK2, UPK3A, UPK3B, UPK3BL1, UPK3BL2, UPP1, UQCC1, UQCC2, UQCC3, UQCC4, UQCC5, UQCR10, UQCR11, UQCRB, UQCRC1, UQCRC2, UQCRFS1, UQCRH, UQCRQ, USB1, USE1, USH1G, USH2A, USO1, USP14, USP19, USP2, USP30, USP32, USP6, USP8, USP9X, UST
UTF1, UTP11, UTRN, UTS2, UTS2B, UTS2R, UXS1, V5KA96, VAC14, VAMP1, VAMP2, VAMP3, VAMP4, VAMP5, VAMP7, VAMP8, VANGL1, VANGL2, VAPA, VAPB, VASH1, VASN, VASP, VAT1, VCAM1, VCAN, VCL, VDAC1, VDAC2, VDAC3, VEGFA, VEGFB, VEGFC, VEGFD, VEPH1, VEZT, VGF, VHL, VIM, VIP, VIPR1, VIPR2, VIT, VKORC1, VKORC1L1, VLDLR, VMA12, VMA21, VMA22, VMP1
VN1R1, VN1R5, VNN2, VOPP1, VPREB1, VPREB3, VPS11, VPS13C, VPS16, VPS18, VPS25, VPS26A, VPS26B, VPS28, VPS29, VPS33A, VPS33B, VPS35, VPS35L, VPS36, VPS37A, VPS37B, VPS37C, VPS37D, VPS39, VPS41, VPS45, VPS4A, VPS4B, VPS50, VPS51, VPS52, VPS53, VRK2, VSIG1, VSIG10, VSIG10L, VSIG2, VSIG4, VSIG8, VSIR, VSNL1, VSTM1, VSTM2A, VSTM2L, VSTM4, VTA1, VTCN1, VTI1A, VTI1B
VTN, VWA1, VWA2, VWA3B, VWA5A, VWA5B2, VWA7, VWC2, VWCE, VWDE, VWF, WAC, WASH2P, WASH3P, WASH6P, WASHC1, WASHC2A, WASHC2C, WBP11, WBP1L, WDFY3, WDFY4, WDPCP, WDR11, WDR24, WDR44, WDR45B, WDR59, WDR81, WDR83OS, WDR91, WFDC1, WFDC10A, WFDC10B, WFDC12, WFDC13, WFDC2, WFDC3, WFDC5, WFDC8, WFDC9, WFIKKN1, WFIKKN2, WFS1, WHAMM, WIF1, WIPI1, WIPI2, WLS, WNK1
WNK2, WNK4, WNT1, WNT10A, WNT10B, WNT11, WNT16, WNT2, WNT2B, WNT3, WNT3A, WNT4, WNT5A, WNT5B, WNT6, WNT7A, WNT7B, WNT8A, WNT9B, WRNIP1, WWC1, WWP1, WWP2, X5D2B0, X5D2H9, X5D2R1, X5D7G1, X5D7M5, X5D9C4, X5DNB4, X5DNK3, X5DNW6, X5DNX5, X5DP57, X5DR71, X5DR89, X6R390, XAB2, XBP1, XCL1, XCL2, XCR1, XK, XKR3, XKR4, XKR6, XKR8, XKRX, XKRY, XPA
XPO1, XPR1, XRCC5, XRCC6, XRN1, XRN2, XRRA1, XXYLT1, XYLT1, XYLT2, YES1, YIF1A, YIF1B, YIPF1, YIPF2, YIPF3, YIPF4, YIPF5, YIPF6, YKT6, YME1L1, YRDC, YWHAB, YWHAE, YWHAG, YWHAQ, ZACN, ZAP70, ZBED3, ZBTB24, ZC2HC1A, ZC3H12A, ZC3HAV1L, ZC3HC1, ZC4H2, ZCCHC8, ZDHHC1, ZDHHC11, ZDHHC12, ZDHHC13, ZDHHC14, ZDHHC15, ZDHHC16, ZDHHC17, ZDHHC18, ZDHHC19, ZDHHC2, ZDHHC20, ZDHHC21, ZDHHC22
ZDHHC23, ZDHHC24, ZDHHC3, ZDHHC4, ZDHHC5, ZDHHC6, ZDHHC7, ZDHHC8, ZDHHC9, ZFAND1, ZFAND2A, ZFAND2B, ZFAND6, ZFPL1, ZFYVE16, ZFYVE27, ZFYVE28, ZFYVE9, ZG16, ZG16B, ZGRF1, ZIK1, ZMAT4, ZMPSTE24, ZMYND19, ZNF106, ZNF134, ZNF283, ZNF302, ZNF589, ZNF598, ZNF672, ZNF721, ZNRF1, ZNRF2, ZNRF3, ZNRF4, ZP2, ZP3, ZP4, ZPBP, ZPBP2, ZPLD1, ZSWIM8, ZW10